Pathway figure: Interplay between the UFM1 pathway, ER stress and cell fate
Paper: The UFMylation system in proteostasis and beyond. Yannis Gerakis, et al. Trends Cell Biol. ;29(12):974-986. PMC6917045, F2
Possible Homo sapiens genes, matched automatically to the figure's text: UFC1, UBA5, UFM1, ATF4, SRC

Caption: The ufmylation pathway can control different physiological processes depending on the stimuli and cellular background. A. The UFM1 pathway is canonically associated with the ER stress response (UPR, See for details) and its expression is controlled by the major transcription factor XBP1s. The genetic deletion of the pathway engages ER-dependent apoptosis in many different background and its expression helps to cope with pharmacologically induced ER stress. B. Plasma B-Cell differentiation is activated by exposure to LPS, which induces a transcriptional increase in UFM1 pathway interactor UFBP1 through XBP1s expression. UFBP1 represses the activation of the sensors IRE1 and PERK as a feedback response and promotes ER expansion, allowing immunoglobulin production. C. In breast cancer cell lines, exposure to estradiol (E2) promotes the interaction of the nuclear receptor ERα to ASC1 and subsequent poly-ufmylation. ASC1 ufmylation forms a scaffold to recruit p300 and SRC and activate cell proliferation. ASC1 is also a critical regulator of hematopoietic stem cells differentiation, and genetic deletion of ufmylation components is correlated with pancytopenia in a genetic mouse model. Overall, the ufmylation pathway appears to regulate cell fate either by reducing or preventing ER stress, or through transcriptional programs.
